A compound

## Properties
Formula: C22H31FO3
Exact mass: 362.2257
Mol weight: 362.48

The compound described above: 16beta-Fluoro-17beta-hydroxyandrost-4-en-3-one propionate
KEGG compound C15253
Also called: 16beta-Fluorotestosterone propionate

## Cross-references
PubChem: 17396250
ChEBI: 79755
NIKKAJI: J2.792.159K
